Organism: Homo sapiens
Source: HTRIdb
Content: experimentally verified transcription factor binding to human genes, grouped by technique and paper

Electrophoretic Mobility Shift Assay, PMID 12923186 (1):
CD2

Transcription factor: TCFL5 (transcription factor like 5)
